MNXR186018: reaction in the MetaNetX namespace

Reaction: acetyl-CoA (MNXM1104266) + (3S)-3-hydroxyadipyl-CoA (MNXM1363951) + a reduced two electron carrier (MNXM36) = 2-[(1R,6S)-1,6-dihydroxycyclohexa-2,4-dien-1-yl]acetyl-coA (MNXM14168) + CoA (MNXM727276) + Acceptor (MNXM8975) + 2 H2O (WATER)
Not balanced or not checked.
Compounds:
- acetyl-CoA (MNXM1104266; chebi:57288), C23H34N7O17P3S, charge -4, SMILES CC(=O)SCCNC(=O)CCNC(=O)[C@H](O)C(C)(C)COP(=O)([O-])OP(=O)([O-])OC[C@H]1O[C@@H](N2C=NC3=C2N=CN=C3N)[C@H](O)[C@@H]1OP(=O)([O-])[O-]
- (3S)-3-hydroxyadipyl-CoA (MNXM1363951; chebi:132183), C27H39N7O20P3S, charge -5, SMILES CC(C)(COP(=O)([O-])OP(=O)([O-])OC[C@H]1O[C@@H](N2C=NC3=C2N=CN=C3N)[C@H](O)[C@@H]1OP(=O)([O-])[O-])[C@@H](O)C(=O)NCCC(=O)NCCSC(=O)C[C@@H](O)CCC(=O)[O-]
- a reduced two electron carrier (MNXM36; metacycM:Donor-H2), H4*, charge 0, SMILES [H][*]([H])([H])[H]
- 2-[(1R,6S)-1,6-dihydroxycyclohexa-2,4-dien-1-yl]acetyl-coA (MNXM14168; metacycM:CIS-DIHYDRODIOL-DERIV-PHEAC), C29H40N7O19P3S, charge -4, SMILES CC(C)(COP(=O)([O-])OP(=O)([O-])OC[C@H]1O[C@@H](N2C=NC3=C2N=CN=C3N)[C@H](O)[C@@H]1OP(=O)([O-])[O-])[C@@H](O)C(=O)NCCC(=O)NCCSC(=O)C[C@@]1(O)C=CC=C[C@@H]1O
- CoA (MNXM727276; chebi:57287), C21H32N7O16P3S, charge -4, SMILES CC(C)(COP(=O)([O-])OP(=O)([O-])OC[C@H]1O[C@@H](N2C=NC3=C2N=CN=C3N)[C@H](O)[C@@H]1OP(=O)([O-])[O-])[C@@H](O)C(=O)NCCC(=O)NCCS
- Acceptor (MNXM8975; keggC:C00028)
- H2O (WATER; mnx:WATER), H2O, charge 0, SMILES [H]O[H]

The same reaction in each source database:
- ModelSEED rxn44945: 2 H2O + CoA + Acceptor + 2-[(1R,6S)-1,6-dihydroxycyclohexa-2,4-dien-1-yl]acetyl-coA = Acetyl-CoA + H+ + (3S)-3-Hydroxyadipyl-CoA + Donor-H2
